Non-receptor class 4
Organism: Homo sapiens
Source: UniProt family, subfamily

Members (3):
1. PTPN12, PTPN18, PTPN22